Flugestone (INN)
KEGG drug D07968
Also called: Syncro-Part (TN)

Properties:
* Formula: C21H29FO4
* Exact mass: 364.2050
* Mol weight: 364.45

Efficacy:
* Estuary inducer (veterinary)

Targets:
* NR3C3 (PGR)

Pathways of the targets:
* Oocyte meiosis (hsa04114)
* Progesterone-mediated oocyte maturation (hsa04914)
* Estrogen signaling pathway (hsa04915)

Classification:
* Target-based classification of drugs > Nuclear receptors > Estrogen like receptors > 3-Ketosteroid receptor > NR3C3 (PGR)

Comment:
* Progestin

Cross-references:
* CAS: 337-03-1
* PubChem: 96024663
* LigandBox: D07968
* NIKKAJI: J66.974A
